Biotin biosynthesis in Vesicomyosocius okutanii subsp. Calyptogena okutanii (strain HA)

Class: Cofactor biosynthesis

Sub-pathway: biotin from 7,8-diaminononanoate
Step 1 of 2: ATP-dependent dethiobiotin synthetase BioD, gene bioD (COSY_0007), UniProt A5CY11, EC 6.3.3.3
  (7R,8S)-7,8-diammoniononanoate + CO2 + ATP = (4R,5S)-dethiobiotin + ADP + phosphate + 3 H(+) [RHEA:15805]
  Cofactors: Mg(2+)
  Location: Cytoplasm
  Evidence for the pathway: by sequence model
Step 2 of 2: Biotin synthase, gene bioB (COSY_0459), UniProt A5CWW0, EC 2.8.1.6
  (4R,5S)-dethiobiotin + (sulfur carrier)-SH + 2 reduced [2Fe-2S]-[ferredoxin] + 2 S-adenosyl-L-methionine = (sulfur carrier)-H + biotin + 2 5'-deoxyadenosine + 2 L-methionine + 2 oxidized [2Fe-2S]-[ferredoxin] [RHEA:22060]
  Cofactors: [4Fe-4S] cluster, [2Fe-2S] cluster
  Evidence for the pathway: by sequence model
